Copper Sulfate
Meleagris gallopavo, Comparative Toxicogenomics Database, MeSH D019327

Interactions in context:
- Bromosuccinimide inhibits the reaction [[hexyl 2,5-dichlorophenylphosphoroamidate co-treated with Copper Sulfate] results in increased hydrolysis of ALB protein] (PMID 34022193)
- [hexyl 2,5-dichlorophenylphosphoroamidate co-treated with Copper Sulfate] results in increased hydrolysis of ALB protein (PMID 34022193)
- Zinc Sulfate inhibits the reaction [[hexyl 2,5-dichlorophenylphosphoroamidate co-treated with Copper Sulfate] results in increased hydrolysis of ALB protein] (PMID 34022193)
